Reaction: UDP + scutellarin = UDP-alpha-D-glucuronate + scutellarein
Mass and charge balanced.

The same reaction in each source database:
- MetaCyc: UDP-alpha-D-glucuronate + scutellarein => scutellarin + UDP + H+
- Rhea: scutellarein + UDP-alpha-D-glucuronate = scutellarin + UDP
- SABIO-RK: Scutellarein + UDP-D-glucuronate = UDP + Scutellarin
- ModelSEED: H+ + UDPglucuronate + Scutellarein = UDP + 5,6-dihydroxy-2-(4-hydroxyphenyl)-4-oxo-4H-chromen-7-yl beta-D-glucopyranosiduronate

Names: baicalein 7-O-glucuronosyltransferase
EC numbers: 2.4.1.253 (baicalein 7-O-glucuronosyltransferase)
Source identifiers: MetaCyc RXN-14058, Rhea 28318, SABIO-RK 14554, ModelSEED rxn48523
MetaNetX MNXR118502
